A KEGG ortholog group

Pathways:
Integrated stress response (ISR) signaling pathway (map04156)

Functional classification:
KEGG Orthology (KO) > Brite Hierarchies > Protein families: genetic information processing > Transcription factors
Transcription factors > Eukaryotic type > Basic leucine zipper (bZIP) > AP-1(-like) components, CRE-BP/ATF

This ortholog is activating transcription factor 5.
KEGG ortholog K09044
Symbol: ATF5

Genes in model organisms:
Homo sapiens (human): ATF5
Mus musculus (house mouse): Atf5
Rattus norvegicus (rat): Atf5
Danio rerio (zebrafish): atf5b

References:
White JH et al. The GABAB receptor interacts directly with the related transcription factors CREB2 and ATFx. Proc Natl Acad Sci U S A 97:13967-72 (2000) doi:10.1073/pnas.240452197
Liu W et al. Cyclin D3 interacts with human activating transcription factor 5 and potentiates its transcription activity. Biochem Biophys Res Commun 321:954-60 (2004) doi:10.1016/j.bbrc.2004.07.053
